Organism: Homo sapiens
Source: UniProt keyword, keyword

Members (5770):
1. METAP2, METTL13, METTL16, METTL18, METTL21A, METTL21C, METTL23, METTL2A, METTL2B, METTL3, METTL4, METTL6, MEX3A, MEX3B, MEX3C, MEX3D, MFAP3L, MFHAS1, MFI, MFN1, MGAT1, MGLL, MGRN1, MIB1, MIB2, MICA, MICAL1, MICAL2, MICAL3, MICALL1, MICALL2, MID1, MID1IP1, MID2, MIDN, MIEN1, MIER1, MIF, MIF4GD, MINK1, MIOX, MIR155HG, MISP, MITF, MKKS, MKLN1, MKNK1, MKNK2, MKRN2, MKS1
2. MLC1, MLF1, MLF2, MLIP, MLKL, MLLT11, MLPH, MLST8, MLX, MLXIP, MLYCD, MMAA, MMACHC, MMADHC, MMP14, MMP2, MMP3, MMS19, MMUT, MNDA, MNS1, MOAP1, MOB1B, MOB2, MOB4, MOBP, MOCS2, MOCS3, MOGAT2, MOGAT3, MOK, MORC2, MORN4, MOS, MOV10, MOV10L1, MPG, MPHOSPH6, MPHOSPH9, MPI, MPLKIP, MPP2, MPP4, MPP7, MPRIP, MPST, MRFAP1, MRI1, MROH2B, MRPS27
3. MRTFA, MRTO4, MS4A3, MSI1, MSI2, MSN, MSRA, MSRB1, MSTO1, MT-RNR2, MTA1, MTA3, MTAP, MTCL1, MTCL2, MTDH, MTF1, MTHFD1, MTHFS, MTM1, MTMR1, MTMR12, MTMR14, MTMR2, MTMR3, MTMR6, MTMR7, MTMR9, MTOR, MTPAP, MTPN, MTR, MTRNR2L1, MTRNR2L10, MTRNR2L11, MTRNR2L12, MTRNR2L13, MTRNR2L2, MTRNR2L3, MTRNR2L4, MTRNR2L5, MTRNR2L6, MTRNR2L7, MTRNR2L8, MTRNR2L9, MTRR, MTSS1, MTSS2, MTURN, MTUS1
4. MTUS2, MUC1, MUCL3, MUSTN1, MVB12A, MVD, MVK, MVP, MX1, MX2, MXRA8, MYBBP1A, MYBPHL, MYC, MYCBP, MYCBP2, MYCBPAP, MYCNOS, MYD88, MYH1, MYH13, MYH15, MYH2, MYH3, MYH4, MYH6, MYH7, MYH8, MYH9, MYL2, MYL9, MYLIP, MYLK, MYLK2, MYLK3, MYO10, MYO15A, MYO15B, MYO16, MYO18A, MYO18B, MYO19, MYO1C, MYO1D, MYO1E, MYO3A, MYO3B, MYO5B, MYO6, MYO7A
5. MYO7B, MYO9A, MYO9B, MYOM1, MYOM2, MYOM3, MYOT, MYOZ2, MYOZ3, MYPN, MYRF, MYRIP, MYSM1, MYZAP, MZB1, MZT1, MZT2A, MZT2B, Mgu, N4BP1, N4BP2, NAA10, NAA11, NAA15, NAA20, NAA25, NAA30, NAA35, NAA38, NAA40, NAA50, NAA80, NACA, NACA2, NACAD, NACC1, NAF1, NAMPT, NANOS1, NANOS2, NANOS3, NAP1L1, NAP1L4, NAPRT, NARS1, NASP, NAT1, NAT2, NAT8L, NAV1
6. NBAS, NBDY, NBEA, NBPF1, NBPF10, NBPF11, NBPF12, NBPF14, NBPF15, NBPF19, NBPF20, NBPF26, NBPF3, NBPF4, NBPF5P, NBPF6, NBPF7P, NBPF8, NBPF9, NBR1, NCAPD2, NCAPG, NCAPH, NCBP1, NCBP2, NCBP3, NCCRP1, NCDN, NCF1, NCF1B, NCF1C, NCF2, NCF4, NCK1, NCK2, NCKAP1L, NCKAP5L, NCL, NCOA3, NCS1, NDE1, NDEL1, NDOR1, NDRG1, NDRG2, NDRG4, NDUFAF6, NEB, NEBL, NECAB1
7. NECAB2, NEDD1, NEDD4, NEDD4L, NEDD9, NEFH, NEFL, NEFM, NEIL1, NEK1, NEK2, NEK3, NEK4, NEK6, NEK7, NEK8, NEK9, NELL1, NEMF, NET1, NEU2, NEURL1, NEURL1B, NEURL2, NEURL3, NEURL4, NEUROD1, NEXMIF, NEXN, NF2, NFAT5, NFATC1, NFATC2, NFATC2IP, NFATC3, NFATC4, NFE2, NFE2L2, NFKB1, NFKB2, NFKBIA, NFKBIB, NFKBIE, NFS1, NFU1, NGB, NGDN, NGEF, NGFR, NGLY1
8. NHERF1, NHERF4, NHLRC2, NHS, NIBAN1, NIBAN2, NICOL1, NIF3L1, NIN, NINL, NIPSNAP3A, NISCH, NIT1, NIT2, NKD1, NKD2, NKIRAS1, NKIRAS2, NLK, NLN, NLRC3, NLRC4, NLRC5, NLRP1, NLRP10, NLRP12, NLRP14, NLRP2, NLRP2B, NLRP3, NLRP5, NLRP6, NLRP8, NLRP9, NMD3, NME1, NME2, NME3, NME5, NME7, NME8, NME9, NMI, NMNAT2, NMRAL1, NMT1, NMT2, NNMT, NOCT, NOD1
9. NOD2, NOL12, NOL3, NOLC1, NOP56, NOS2, NOS3, NOSIP, NOSTRIN, NOTCH2, NOTCH2NLA, NOX4, NOXA1, NPEPPS, NPHP1, NPHP4, NPL, NPLOC4, NPM1, NPSR1, NQO1, NQO2, NR0B1, NR0B2, NR1D1, NR1D2, NR1H3, NR1I3, NR3C1, NR3C2, NR4A1, NR4A2, NRBF2, NRBP1, NRBP2, NREP, NRL, NRP1, NSD2, NSF, NSFL1C, NSMCE3, NSMF, NSUN2, NSUN6, NT5C, NT5C1A, NT5C1B, NT5C2, NT5C3A
10. NT5C3B, NT5DC2, NTAN1, NTAQ1, NTN1, NTRK2, NUAK1, NUBP1, NUBP2, NUCB1, NUCB2, NUDC, NUDCD1, NUDCD2, NUDT1, NUDT10, NUDT11, NUDT12, NUDT14, NUDT16, NUDT21, NUDT3, NUDT4, NUDT4B, NUDT6, NUFIP2, NUMA1, NUMBL, NUP62, NUP85, NUPR1, NUSAP1, NUTF2, NUTM1, NWD1, NXF1, NXF2B, NXF3, NXF5, NXN, NXT1, NXT2, OAS1, OAS2, OAS3, OASL, OAZ3, OBSCN, OBSL1, ODAD1
11. ODAD2, ODAD3, ODAD4, ODAM, ODF1, ODF2, ODF2L, OFD1, OGA, OGFOD1, OGFR, OGT, OLA1, OLAH, OLFM2, OLIG2, OMP, OOEP, OOSP2, OPHN1, OPLAH, OPN1SW, OPN3, OPRM1, OPTN, OSBP, OSBPL10, OSBPL2, OSBPL3, OSBPL6, OSBPL7, OSGEP, OSTF1, OTUB1, OTUD3, OTUD4, OTUD7A, OTUD7B, OTULIN, OTULINL, OXSR1, PA2G4, PAAT, PABIR1, PABPC1, PABPC1L, PABPC3, PABPC4, PABPC5, PABPN1
12. PABPN1L, PACRG, PACSIN1, PACSIN2, PACSIN3, PADI1, PADI2, PADI3, PADI4, PADI6, PAFAH1B1, PAFAH1B2, PAFAH1B3, PAFAH2, PAGE4, PAIP1, PAIP2, PAK1, PAK2, PAK3, PAK4, PAK5, PAK6, PALD1, PALLD, PALM3, PALMD, PAN2, PAN3, PANK1, PANK2, PANK3, PANK4, PAOX, PAPOLA, PARD3, PARD6A, PARD6B, PARD6G, PARG, PARK7, PARN, PARP1, PARP10, PARP12, PARP14, PARP3, PARP4, PARP9, PARPBP
13. PARVA, PARVB, PARVG, PASK, PATJ, PATL1, PATL2, PAWR, PAXX, PBOV1, PBXIP1, PCBD1, PCBP1, PCBP2, PCBP3, PCBP4, PCID2, PCK1, PCLAF, PCM1, PCMT1, PCMTD1, PCMTD2, PCNT, PCOTH, PCSK9, PCTP, PCYT1A, PCYT1B, PDC, PDCD10, PDCD4, PDCD6, PDCD6IP, PDCL3, PDE10A, PDE11A, PDE1B, PDE2A, PDE3A, PDE4A, PDE4B, PDE4D, PDE4DIP, PDE6D, PDE7A, PDE9A, PDGFC, PDLIM1, PDLIM2
14. PDLIM3, PDLIM4, PDLIM5, PDLIM7, PDPK1, PDPK2P, PDPN, PDRG1, PDX1, PDXK, PDXP, PDZD11, PDZD2, PDZD4, PDZRN3, PEA15, PEAK1, PEBP1, PEF1, PEG10, PEG3, PELO, PELP1, PER1, PER2, PER3, PERM1, PERP, PEX1, PEX19, PEX5, PEX5L, PEX6, PEX7, PFAS, PFDN2, PFDN4, PFDN5, PFKL, PFKM, PFKP, PFN1, PFN2, PFN3, PFN4, PGD, PGK1, PGK2, PGLS, PGM1
15. PGM2, PGM2L1, PGM5, PGPEP1, PGR, PHACTR1, PHACTR4, PHAF1, PHAX, PHB1, PHB2, PHF1, PHF14, PHF23, PHLDA1, PHLDA2, PHLDA3, PHLDB2, PHLPP1, PHLPP2, PHPT1, PI4K2B, PI4KA, PI4KB, PIAS1, PIAS3, PIBF1, PICK1, PID1, PIDD1, PIERCE1, PIERCE2, PIGH, PIK3AP1, PIK3C2A, PIK3C2B, PIK3CB, PIK3CD, PIK3CG, PIK3R5, PIK3R6, PIM1, PIM3, PIN1, PIN4, PINK1, PIP4K2A, PIP4K2B, PIP4K2C, PIP5K1A
16. PIP5K1B, PIP5K1C, PIP5KL1, PIPSL, PIR, PISD, PITHD1, PITPNA, PITPNC1, PITPNM1, PITX2, PIWIL1, PIWIL2, PIWIL3, PIWIL4, PJA2, PKHD1, PKM, PKN1, PKN2, PKN3, PKP1, PKP2, PKP3, PKP4, PLA2G12A, PLA2G2E, PLA2G3, PLA2G4A, PLA2G4B, PLA2G4D, PLA2G4E, PLA2G4F, PLA2G6, PLAA, PLAAT1, PLAAT2, PLAAT3, PLAAT5, PLCB1, PLCB3, PLCD3, PLCD4, PLCE1, PLCH1, PLCH2, PLCL1, PLCL2, PLCXD1, PLCXD3
17. PLCZ1, PLD1, PLEC, PLEK2, PLEKHA1, PLEKHA2, PLEKHA4, PLEKHA5, PLEKHA7, PLEKHB1, PLEKHF1, PLEKHG3, PLEKHG4B, PLEKHG5, PLEKHG6, PLEKHH2, PLEKHM2, PLEKHM3, PLEKHO1, PLIN3, PLIN4, PLIN5, PLK1, PLK2, PLK3, PLK4, PLK5, PLS1, PLS3, PLSCR1, PLVAP, PLXDC1, PML, PMM1, PMM2, PMP2, PMVK, PNCK, PNKD, PNP, PNPLA1, PNPLA2, PNPT1, PNRC2, POC1A, POC1B, POC5, PODN, POGZ, POLA1
18. POLB, POLD3, POLDIP3, POLR1C, POLR2A, POLR3A, POLR3B, POLR3G, POMP, POP7, POTEF, POTEKP, POU2AF2, POU2AF3, POU2F2, POU4F1, POU4F2, POU4F3, POU5F1, POU5F1B, PPA1, PPARG, PPARGC1A, PPEF2, PPFIA1, PPFIA2, PPFIA3, PPFIA4, PPFIBP1, PPHLN1, PPIA, PPIAL4A, PPIAL4C, PPIAL4D, PPIAL4E, PPIAL4F, PPIAL4G, PPIAL4H, PPIC, PPID, PPIH, PPIP5K1, PPIP5K2, PPL, PPM1A, PPM1B, PPM1D, PPM1E, PPM1G, PPM1H
19. PPP1CA, PPP1CB, PPP1CC, PPP1R12A, PPP1R12B, PPP1R12C, PPP1R13B, PPP1R13L, PPP1R14A, PPP1R14B, PPP1R14C, PPP1R14D, PPP1R18, PPP1R1B, PPP1R1C, PPP1R35, PPP1R42, PPP1R8, PPP1R9A, PPP1R9B, PPP2CA, PPP2CB, PPP2R1A, PPP2R2B, PPP2R2D, PPP2R3C, PPP2R5A, PPP2R5B, PPP2R5D, PPP2R5E, PPP3CA, PPP3CB, PPP3R1, PPP4C, PPP4R2, PPP4R3A, PPP4R3B, PPP4R4, PPP5C, PPP6C, PPP6R1, PPP6R2, PPP6R3, PRAG1, PRAME, PRC1, PRDM1, PRDM11, PRDM16, PRDX1
20. PRDX2, PRDX3, PRDX4, PRDX5, PRDX6, PREP, PREPL, PREX1, PRICKLE1, PRICKLE3, PRKAA1, PRKAA2, PRKACA, PRKACB, PRKAR2A, PRKAR2B, PRKCA, PRKCB, PRKCD, PRKCE, PRKCG, PRKCH, PRKCI, PRKCQ, PRKCZ, PRKD1, PRKD2, PRKD3, PRKDC, PRKG1, PRKN, PRKRA, PRKX, PRMT1, PRMT2, PRMT3, PRMT5, PRMT7, PRMT9, PROSER3, PRPF19, PRPH, PRR11, PRR7, PRRC1, PRRC2A, PRRC2C, PRSS42P, PRSS55, PRUNE1
21. PRUNE2, PRX, PRXL2A, PRXL2B, PSKH1, PSMA1, PSMA2, PSMA3, PSMA4, PSMA5, PSMA6, PSMA7, PSMB1, PSMB10, PSMB11, PSMB2, PSMB3, PSMB4, PSMB5, PSMB6, PSMB7, PSMB8, PSMB9, PSMC1, PSMC2, PSMC3, PSMC4, PSMC5, PSMC6, PSMD10, PSMD11, PSME3, PSME4, PSMF1, PSMG1, PSPC1, PSPH, PSRC1, PSTPIP1, PSTPIP2, PTEN, PTER, PTF1A, PTGDS, PTGES, PTGES2, PTGES3, PTGR1, PTGR2, PTHLH
22. PTK2, PTK2B, PTK6, PTOV1, PTP4A1, PTP4A2, PTPA, PTPN11, PTPN12, PTPN13, PTPN14, PTPN18, PTPN2, PTPN20, PTPN21, PTPN22, PTPN23, PTPN3, PTPN4, PTPN6, PTPN7, PTPN9, PTPRE, PTPRH, PTPRR, PTTG1, PTTG1IP, PTTG2, PTTG3P, PUM1, PUM2, PUS1, PUS10, PXDNL, PXK, PXN, PYCARD, PYCR2, PYCR3, PYDC1, PYDC2, PYGL, PYM1, PYROXD1, Q1T7F1, QARS1, QKI, QRICH1, QRICH2, QTRT1
23. QTRT2, RAB10, RAB11FIP3, RAB11FIP4, RAB11FIP5, RAB1A, RAB1B, RAB1C, RAB23, RAB24, RAB28, RAB29, RAB30, RAB34, RAB3A, RAB3GAP1, RAB3GAP2, RAB3IP, RAB40AL, RAB40B, RAB40C, RAB41, RAB4A, RAB5A, RAB6C, RAB8A, RABAC1, RABEP1, RABEP2, RABEPK, RABGAP1, RABGEF1, RABL2B, RABL6, RAC1, RAC2, RAC3, RACGAP1, RACK1, RAD18, RAD21, RAD23B, RAD51, RAD51C, RAD51D, RAE1, RAF1, RAI1, RAI14, RALBP1
24. RALGAPA1, RALGAPA2, RALGDS, RALGPS1, RALGPS2, RAN, RANBP10, RANBP17, RANBP3, RANBP3L, RANBP6, RANBP9, RANGAP1, RANGRF, RAP1A, RAP1B, RAP1BL, RAP1GAP2, RAP1GDS1, RAP2C, RAPGEF2, RAPGEF4, RAPGEF6, RAPH1, RAPSN, RARA, RARB, RARG, RARS1, RASA1, RASA2, RASA4, RASA4B, RASAL3, RASD1, RASEF, RASGRF2, RASGRP1, RASGRP2, RASGRP4, RASIP1, RASSF1, RASSF10, RASSF2, RASSF3, RASSF5, RASSF7, RAVER1, RAVER2, RB1
25. RB1CC1, RBBP6, RBFOX1, RBFOX2, RBFOX3, RBKS, RBM14, RBM19, RBM20, RBM22, RBM24, RBM25, RBM27, RBM3, RBM33, RBM38, RBM4, RBM42, RBM44, RBM45, RBM46, RBM47, RBM8A, RBMS3, RBP1, RBP2, RBP5, RBP7, RBPJ, RBPMS, RBPMS2, RBX1, RC3H1, RC3H2, RCC1, RCC2, RCHY1, RD3, RDM1, RDX, RECQL4, RECQL5, REG3G, RELA, RELB, RELT, REPIN1, REPS2, RERG, REST
26. REXO1L1P, REXO2, RFFL, RFK, RFLNA, RFLNB, RFPL1, RFPL3, RFPL4A, RFTN1, RFWD3, RFX2, RFXANK, RGCC, RGN, RGP1, RGPD6, RGS1, RGS10, RGS12, RGS14, RGS17, RGS18, RGS2, RGS20, RGS22, RGS3, RGS5, RGS6, RGS7, RGS7BP, RHEB, RHEBL1, RHOA, RHOF, RHOH, RHOQ, RHPN2, RIBC1, RIBC2, RIC1, RIC8A, RIC8B, RIDA, RIF1, RIGI, RILPL1, RILPL2, RIMBP3, RIMBP3B
27. RIMBP3C, RIMKLA, RIMKLB, RIMOC1, RIN1, RIN2, RIN3, RINT1, RIOK1, RIOK2, RIOK3, RIPK1, RIPK2, RIPK3, RIPK4, RIPOR1, RIPOR2, RITA1, RLBP1, RMDN1, RMDN2, RMDN3, RMND5A, RMND5B, RNASEH1, RNASEL, RND1, RNF10, RNF11, RNF111, RNF112, RNF114, RNF115, RNF123, RNF126, RNF128, RNF130, RNF135, RNF14, RNF144B, RNF146, RNF151, RNF157, RNF166, RNF167, RNF17, RNF182, RNF187, RNF19A, RNF2
28. RNF207, RNF213, RNF216, RNF217, RNF220, RNF25, RNF31, RNF32, RNF32-DT, RNF34, RNF39, RNF4, RNF6, RNF7, RNF8, RNH1, RNPS1, RO60, ROCK1, ROCK2, RP1, RP1L1, RPAIN, RPAP2, RPE65, RPGR, RPGRIP1L, RPH3AL, RPL10, RPL10A, RPL10L, RPL11, RPL12, RPL13, RPL13A, RPL14, RPL15, RPL17, RPL18, RPL18A, RPL19, RPL21, RPL22, RPL23, RPL23A, RPL24, RPL26, RPL27, RPL27A, RPL28
29. RPL29, RPL3, RPL30, RPL31, RPL32, RPL34, RPL35, RPL35A, RPL36, RPL36A, RPL36AL, RPL37, RPL37A, RPL38, RPL39, RPL39L, RPL4, RPL41, RPL5, RPL6, RPL7, RPL7A, RPL8, RPL9P8, RPLP0, RPRM, RPS10, RPS11, RPS12, RPS13, RPS14, RPS15, RPS15A, RPS16, RPS17, RPS18, RPS19, RPS2, RPS20, RPS21, RPS23, RPS24, RPS25, RPS26, RPS27, RPS27A, RPS28, RPS29, RPS3, RPS3A
30. RPS4X, RPS5, RPS6, RPS6KA1, RPS6KA2, RPS6KA3, RPS6KA5, RPS6KA6, RPS6KB1, RPS6KB2, RPS6KC1, RPS7, RPS8, RPS9, RPSA, RPSA2, RPTOR, RPUSD4, RRAGA, RRAGB, RRAGC, RRAGD, RRM1, RRM2, RRM2B, RRP7A, RSPH1, RSPH10B, RSPH10B2, RSPH14, RSPH3, RSPH4A, RSPH6A, RSPH9, RSRC1, RTCB, RTN2, RTP4, RTRAF, RTTN, RUFY3, RUNX2, RUNX3, RUSC1, RUSC2, RUVBL1, RUVBL2, RWDD3, RXRA, RXRB
31. RXRG, RYBP, RYK, S100A1, S100A11, S100A12, S100A13, S100A14, S100A16, S100A3, S100A4, S100A6, S100A7, S100A7A, S100A8, S100A9, S100B, S100P, SAC3D1, SACS, SAFB2, SALL4, SAMD4A, SAMD4B, SAMD5, SAMD7, SAMD9, SAMM50, SAMSN1, SAP18, SAP25, SAPCD2, SAR1A, SAR1B, SARG, SARM1, SARS1, SART3, SASH1, SASS6, SAT1, SAT2, SAV1, SAXO1, SAXO4, SBDS, SBF1, SBF2, SBK1, SCAI
32. SCEL, SCFD1, SCGN, SCHIP1, SCIN, SCLT1, SCLY, SCN5A, SCNN1A, SCOC, SCP2, SCRIB, SCRN1, SCYL1, SCYL3, SDCBP, SDCBP2, SDCCAG8, SDE2, SDF4, SDR9C7, SDS, SEC14L1, SEC14L2, SEC16A, SEC23A, SEC23B, SEC24A, SEC24B, SEC24C, SEC24D, SEC31A, SEC31B, SELENBP1, SELENOM, SELENOS, SELENOW, SEMA6D, SENP1, SENP2, SENP3, SENP7, SEPHS1, SEPSECS, SEPTIN1, SEPTIN10, SEPTIN11, SEPTIN12, SEPTIN14, SEPTIN2
33. SEPTIN3, SEPTIN4, SEPTIN5, SEPTIN6, SEPTIN7, SEPTIN8, SEPTIN9, SERBP1, SERF1A, SERGEF, SERHL2, SERINC3, SERINC5, SERPINA9, SERPINB1, SERPINB10, SERPINB11, SERPINB12, SERPINB13, SERPINB2, SERPINB3, SERPINB4, SERPINB6, SERPINB7, SERPINB8, SERPINB9, SERTAD2, SESN1, SESN2, SESN3, SET, SETD1A, SETD1B, SETD3, SETD4, SETDB1, SETSIP, SETX, SFI1, SFN, SFPQ, SFTA3, SGCA, SGCB, SGCD, SGCE, SGCG, SGCZ, SGK1, SGK2
34. SGO1, SGSM1, SGSM2, SGSM3, SGTA, SH2B1, SH2B2, SH2D1A, SH2D2A, SH2D3C, SH2D4A, SH3BGRL, SH3BGRL3, SH3BP1, SH3D19, SH3GL1, SH3GL2, SH3GL3, SH3GLB1, SH3GLB2, SH3KBP1, SH3PXD2A, SH3PXD2B, SH3RF1, SHANK1, SHANK2, SHANK3, SHARPIN, SHB, SHC1, SHCBP1, SHCBP1L, SHFL, SHMT1, SHMT2, SHOC2, SHPK, SHQ1, SHROOM1, SHROOM2, SHROOM3, SHROOM4, SHTN1, SIAE, SIAH1, SIAH2, SIK1, SIK2, SIK3, SIKE1
35. SIMC1, SIPA1, SIPA1L1, SIRT1, SIRT2, SIRT5, SIRT7, SIVA1, SIX1, SIX4, SIX5, SKA1, SKA2, SKA3, SKAP1, SKAP2, SKIC2, SKIC3, SKIC8, SKOR2, SKP2, SLA, SLA2, SLAIN1, SLAIN2, SLBP, SLC16A7, SLC22A7, SLC24A4, SLC25A17, SLC27A1, SLC2A10, SLC2A12, SLC2A4, SLC2A4RG, SLC30A1, SLC38A8, SLC39A11, SLC39A9, SLC46A1, SLC4A1AP, SLC52A3, SLC5A5, SLC7A6OS, SLC8A3, SLCO2A1, SLF1, SLFN12, SLFN13, SLK
36. SLMAP, SLU7, SMAD1, SMAD2, SMAD3, SMAD4, SMAD5, SMAD7, SMAD9, SMAP2, SMARCC1, SMC2, SMC4, SMCP, SMCR8, SMG1, SMG5, SMG6, SMG7, SMIM45, SMN1, SMOX, SMTN, SMTNL1, SMU1, SMURF1, SMURF2, SMYD1, SMYD2, SMYD3, SMYD4, SMYD5, SNAI1, SNAI2, SNAP25, SNAP29, SNAP47, SNAPIN, SNCA, SNCAIP, SNCB, SNCG, SND1, SNF8, SNORC, SNRPB, SNRPD1, SNRPD2, SNRPD3, SNRPE
37. SNRPF, SNRPG, SNTA1, SNTB1, SNTB2, SNTG1, SNTG2, SNUPN, SNX10, SNX11, SNX15, SNX16, SNX17, SNX20, SNX27, SNX33, SNX5, SNX6, SNX9, SOCS2, SOCS7, SOD1, SOHLH1, SOHLH2, SORBS1, SORBS2, SORBS3, SOX10, SOX13, SOX2, SOX30, SOX6, SOX7, SP1, SP100, SP140, SPACA9, SPAG1, SPAG16, SPAG17, SPAG4, SPAG5, SPAG6, SPAG8, SPAG9, SPANXA1, SPANXB1, SPANXC, SPANXD, SPART
38. SPAST, SPATA13, SPATA17, SPATA18, SPATA2, SPATA24, SPATA33, SPATA7, SPATC1, SPATC1L, SPATS2, SPATS2L, SPDL1, SPDYC, SPECC1L, SPEF1, SPEF2, SPEM1, SPG11, SPG21, SPHK1, SPHK2, SPHKAP, SPIB, SPICE1, SPIN4, SPINT1, SPINT2, SPIRE1, SPIRE2, SPMIP10, SPMIP11, SPMIP4, SPMIP5, SPMIP6, SPMIP8, SPMIP9, SPOP, SPOUT1, SPR, SPRED2, SPRR1A, SPRR1B, SPRR2B, SPRR2D, SPRR2E, SPRR2F, SPRR2G, SPRR3, SPRR4
39. SPRY1, SPRY2, SPRY3, SPRY4, SPSB1, SPSB2, SPSB4, SPTA1, SPTAN1, SPTB, SPTBN1, SPTBN2, SPTBN4, SPTBN5, SPZ1, SQSTM1, SRA1, SRC, SRCIN1, SRFBP1, SRGAP2, SRI, SRMS, SRP14, SRP19, SRP54, SRP68, SRP72, SRP9, SRPK1, SRPK2, SRPK3, SRPX2, SRRD, SRRT, SRSF1, SRSF10, SRSF3, SRSF7, SRXN1, SRY, SSC5D, SSH1, SSH2, SSH3, SSNA1, SSTR2, SSU72, SSUH2, SSX1
40. SSX2IP, ST13, ST13P4, ST13P5, STAB2, STAC, STAC2, STAC3, STAM, STAM2, STAMBP, STAP1, STAP2, STARD10, STARD13, STARD9, STAT1, STAT2, STAT3, STAT4, STAT5A, STAT5B, STAT6, STAU1, STAU2, STEEP1, STH, STIL, STIM1, STING1, STIP1, STK11, STK11IP, STK16, STK24, STK25, STK26, STK3, STK33, STK35, STK36, STK38, STK38L, STK39, STK4, STK40, STMN1, STMN2, STMN3, STOM
41. STOML2, STON1, STON2, STOX1, STPG1, STPG4, STRA8, STRADA, STRADB, STRAP, STRBP, STRIP1, STRIP2, STRN, STRN3, STRN4, STUB1, STX16, STX17, STX19, STX1B, STXBP1, STXBP3, STXBP4, STXBP5, STXBP5L, STXBP6, STYX, STYXL2, SUFU, SUGT1, SULT1A1, SULT1A2, SULT1A3, SULT1A4, SULT1B1, SULT1C2, SULT1C3, SULT1C4, SULT1E1, SULT2A1, SULT2B1, SULT4A1, SULT6B1, SUMO1, SUMO3, SVBP, SVEP1, SVIL, SWAP70
42. SYAP1, SYBU, SYK, SYMPK, SYNC, SYNCRIP, SYNE1, SYNE2, SYNJ1, SYNJ2, SYNM, SYNPO, SYNPO2, SYNPO2L, SYNRG, SYT1, SYT2, SYT6, SYTL2, TAB1, TAB2, TACC1, TACC2, TACC3, TAF15, TAF4B, TAF7L, TAF8, TAFA2, TAFAZZIN, TAGLN, TALDO1, TAMALIN, TANGO2, TANK, TAOK1, TAOK2, TAOK3, TAPT1, TARBP2, TARDBP, TARS1, TARS3, TASL, TAX1BP1, TAX1BP3, TBATA, TBC1D10B, TBC1D13, TBC1D15
43. TBC1D17, TBC1D2, TBC1D21, TBC1D24, TBC1D25, TBC1D31, TBC1D32, TBC1D4, TBC1D7, TBC1D8B, TBCA, TBCB, TBCC, TBCCD1, TBCD, TBCE, TBCEL, TBCK, TBK1, TBPL1, TBPL2, TBX5, TCAP, TCF25, TCHP, TCIM, TCL1A, TCP1, TCP11L2, TCTE1, TCTN1, TCTN2, TDP1, TDP2, TDRD1, TDRD3, TDRD5, TDRD6, TDRD7, TDRD9, TDRG1, TDRKH, TDRP, TEC, TEDC1, TEDC2, TEK, TEKT1, TEKT2, TEKT3
44. TEKT4, TEKT5, TEKTIP1, TEKTL1, TELO2, TENM1, TENM4, TENT2, TENT4A, TENT4B, TENT5A, TENT5B, TENT5C, TEPSIN, TERF1, TERF2IP, TERT, TES, TESC, TESK1, TESMIN, TESPA1, TET3, TEX10, TEX14, TEX15, TEX19, TEX22, TEX264, TEX44, TEX9, TFDP1, TFDP3, TFE3, TFEB, TFF3, TFIP11, TFR2, TGFB1I1, TGFBRAP1, TGM2, TGM3, TGM5, TGM6, TGS1, TH, THAP11, THAP4, THEM4, THEMIS
45. THEMIS2, THG1L, THOC1, THOC2, THOC5, THOC7, THOP1, THRA, THRSP, THTPA, THUMPD3, TIA1, TIAL1, TIAM2, TICAM1, TICAM2, TIFA, TIGAR, TIPIN, TIPRL, TIRAP, TK1, TKTL1, TLE6, TLK2, TLN1, TLN2, TM4SF19, TM9SF2, TMEM100, TMEM119, TMEM127, TMEM131L, TMEM134, TMEM18, TMEM184A, TMEM196, TMEM201, TMEM209, TMEM216, TMEM250, TMEM258, TMEM41B, TMEM67, TMEM86B, TMEM8B, TMF1, TMIGD1, TMOD1, TMOD2
46. TMOD3, TMOD4, TMPO, TMPRSS13, TMSB10, TMSB15A, TMSB15B, TMSB15C, TMSB4X, TMSB4Y, TMT1A, TMT1B, TMUB1, TNFAIP1, TNFAIP3, TNFAIP8, TNFAIP8L1, TNFAIP8L2, TNFAIP8L3, TNFRSF10A, TNFRSF8, TNFSF11, TNFSF14, TNIK, TNIP1, TNIP2, TNK1, TNK2, TNKS, TNKS1BP1, TNKS2, TNMD, TNNI3K, TNPO1, TNPO2, TNPO3, TNRC6A, TNRC6B, TNS1, TNS2, TNS4, TOB1, TOB2, TOGARAM1, TOLLIP, TOM1, TOM1L1, TOMM34, TOMT, TONSL
47. TOP2A, TOPAZ1, TOPBP1, TOR1A, TOR3A, TP53, TP53BP2, TP53I13, TP53INP1, TP53INP2, TP53RK, TP53TG3E, TP53TG5, TP73, TPGS1, TPGS2, TPI1, TPM1, TPM2, TPM3, TPM4, TPMT, TPP2, TPPP, TPPP2, TPPP3, TPR, TPRG1, TPRKB, TPRN, TPT1, TPTE2, TPX2, TRADD, TRAF2, TRAF3, TRAF3IP1, TRAF4, TRAF5, TRAF6, TRAF7, TRAIP, TRAK1, TRAK2, TRAPPC14, TRAPPC2, TRAPPC2B, TRAPPC2L, TRAPPC9, TRARG1
48. TRDMT1, TREML1, TREX1, TRIB2, TRIM10, TRIM11, TRIM15, TRIM16, TRIM16L, TRIM17, TRIM2, TRIM21, TRIM22, TRIM23, TRIM24, TRIM25, TRIM26, TRIM27, TRIM29, TRIM3, TRIM31, TRIM32, TRIM34, TRIM35, TRIM36, TRIM37, TRIM38, TRIM39, TRIM4, TRIM41, TRIM43, TRIM45, TRIM46, TRIM47, TRIM48, TRIM5, TRIM50, TRIM52, TRIM54, TRIM55, TRIM56, TRIM6, TRIM62, TRIM63, TRIM65, TRIM67, TRIM68, TRIM69, TRIM7, TRIM71
49. TRIM75, TRIM8, TRIM9, TRIO, TRIOBP, TRIP10, TRIP11, TRIP4, TRIP6, TRIT1, TRMT1, TRMT11, TRMT112, TRMT2A, TRMT44, TRMT5, TRNAU1AP, TRNT1, TROAP, TRPC4AP, TRPV2, TRPV3, TRUB1, TSC1, TSC2, TSC22D1, TSC22D3, TSC22D4, TSG101, TSGA10, TSKS, TSN, TSNAX, TSNAXIP1, TSPAN33, TSPOAP1, TSPY1, TSPY10, TSPY2, TSPY3, TSPY4, TSPY8, TSPY9, TSPYL2, TSR3, TSSC4, TSSK1B, TSSK2, TSSK6, TSTD1
50. TTBK1, TTBK2, TTC12, TTC17, TTC21B, TTC23L, TTC28, TTC29, TTC3, TTC4, TTC41P, TTC5, TTC7A, TTC7B, TTC8, TTF2, TTI1, TTLL1, TTLL11, TTLL12, TTLL3, TTLL4, TTLL5, TTLL6, TTLL7, TTLL8, TTLL9, TTN, TTPA, TTR, TUB, TUBA1A, TUBA1B, TUBA1C, TUBA3C, TUBA3D, TUBA3E, TUBA4A, TUBA4B, TUBA8, TUBAL3, TUBB, TUBB1, TUBB2A, TUBB2B, TUBB3, TUBB4A, TUBB4B, TUBB6, TUBB8
51. TUBB8B, TUBD1, TUBE1, TUBG1, TUBG2, TUBGCP2, TUBGCP3, TUBGCP4, TUBGCP5, TUBGCP6, TUG1, TULP1, TULP2, TULP3, TULP4, TUT4, TUT7, TWF1, TWF2, TWIST2, TXK, TXLNG, TXN, TXNDC17, TXNDC2, TXNDC8, TXNDC9, TXNIP, TXNL1, TXNRD1, TXNRD3, TYMS, U2AF1L4, UACA, UAP1, UBA1, UBA2, UBA5, UBA52, UBA7, UBAC1, UBAP1, UBAP2, UBAP2L, UBASH3A, UBASH3B, UBB, UBC, UBD, UBE2D1
52. UBE2E3, UBE2I, UBE2K, UBE2L3, UBE2N, UBE2O, UBE2Q1, UBE2Q2, UBE2Z, UBE3A, UBE3D, UBE4A, UBE4B, UBIAD1, UBL4A, UBL4B, UBL5, UBQLN1, UBQLN2, UBQLN4, UBR1, UBR4, UBR5, UBTD2, UBTFL1, UBXN1, UBXN11, UBXN2A, UBXN2B, UBXN6, UCHL1, UCHL3, UCHL5, UCKL1, UFD1, UFL1, UFM1, UFSP1, UFSP2, UGP2, UGT1A1, UGT2B28, ULK1, ULK3, UMODL1, UNC119, UNC13A, UNC13B, UNC13C, UNC13D
53. UNC45A, UNC45B, UNC5CL, UNK, UNKL, UPB1, UPF1, UPF2, UPF3A, UPF3B, UPRT, URGCP, URI1, URM1, UROD, USH1C, USH1G, USO1, USP10, USP11, USP12, USP13, USP14, USP15, USP16, USP17L6P, USP18, USP2, USP20, USP21, USP22, USP25, USP26, USP27X, USP29, USP3, USP33, USP35, USP36, USP38, USP4, USP44, USP45, USP46, USP47, USP48, USP49, USP5, USP50, USP6
54. USP7, USP8, USP9X, UTRN, UXT, VASH1, VASH2, VASP, VAT1, VBP1, VCL, VCP, VCPIP1, VCPKMT, VDR, VEGFA, VHL, VIL1, VIM, VIPAS39, VIRMA, VMAC, VPS25, VPS26A, VPS26B, VPS29, VPS35, VPS36, VPS39, VPS41, VPS4A, VRK1, VRK2, VRK3, VTA1, VWA3B, WAPL, WARS1, WAS, WASF1, WASF2, WASF3, WASH2P, WASH3P, WASHC1, WASHC5, WASL, WBP11, WBP2, WDFY2
55. WDFY3, WDPCP, WDR1, WDR11, WDR18, WDR19, WDR20, WDR26, WDR35, WDR37, WDR41, WDR44, WDR45, WDR47, WDR48, WDR54, WDR55, WDR6, WDR62, WDR73, WDR77, WDR81, WDR82, WDR83, WDR90, WHAMM, WHR1, WHRN, WIPF1, WIPF2, WIPF3, WIPI1, WNK1, WNK2, WNK3, WRAP73, WRNIP1, WT1, WTAP, WTIP, WWC1, WWC2, WWC3, WWOX, WWP1, WWTR1, XAF1, XBP1, XDH, XIAP
56. XKR8, XPC, XPNPEP1, XPNPEP3, XPO1, XPO4, XPO5, XPO6, XPO7, XPOT, XRCC2, XRCC3, XRCC4, XRCC6, XRN1, XRRA1, YAE1, YAP1, YARS1, YBX1, YBX2, YBX3, YES1, YIPF3, YKT6, YOD1, YPEL5, YRDC, YTHDC2, YTHDF1, YTHDF2, YTHDF3, YWHAB, YWHAE, YWHAG, YWHAQ, YWHAZ, YY1AP1, ZAP70, ZAR1, ZAR1L, ZBED3, ZBED4, ZBED6, ZBP1, ZBTB33, ZBTB42, ZBTB49, ZC3H12A, ZC3H12D
57. ZC3H14, ZC3H15, ZC3HAV1, ZC4H2, ZCCHC3, ZCCHC4, ZDHHC19, ZDHHC20, ZFAND1, ZFAND2A, ZFAND5, ZFAND6, ZFAT, ZFHX3, ZFP36, ZFP36L1, ZFP36L2, ZFR, ZFTRAF1, ZFYVE16, ZFYVE19, ZFYVE26, ZFYVE28, ZFYVE9, ZG16B, ZIC1, ZIC2, ZIC3, ZKSCAN3, ZMIZ1, ZMYND10, ZMYND15, ZMYND19, ZMYND8, ZNF175, ZNF185, ZNF207, ZNF268, ZNF274, ZNF322, ZNF346, ZNF354C, ZNF365, ZNF383, ZNF385A, ZNF395, ZNF396, ZNF397, ZNF415, ZNF425
58. ZNF540, ZNF593, ZNF598, ZNF622, ZNF687, ZNF689, ZNF703, ZNF706, ZNF746, ZNFX1, ZNHIT3, ZNRD2, ZNRF2, ZPR1, ZRANB1, ZSWIM8, ZUP1, ZW10, ZYG11B, ZYX

Category: Cytoplasm (part 2 of 2)